Organism: Arabidopsis thaliana
EC: 1.3.1.77
Copies in the complex: 2

Function
Involved in the biosynthesis of condensed tannins. Converts cyanidin into (-)-epicatechin as the major product.

Reactions catalysed
Pelargonidin + 2 NADPH + Hydrogen Ion => (-)-Epiafzelechin + 2 NADP
Cyanidin + 2 NADPH + Hydrogen Ion => Epicatechin + 2 NADP

Enzyme or complex: Anthocyanidin reductase (BAN, UniProt Q9SEV0)